temocapril hydrochloride
organism not stated, Comparative Toxicogenomics Database, MeSH C055603

Temocapril hydrochloride results in decreased activity of protein:
- ACE (PMID 10975594)
